erucic acid
Mus musculus, Comparative Toxicogenomics Database, MeSH C049811

Effects on cell and tissue processes:
- erucic acid inhibits the reaction [Doxorubicin results in increased apoptotic chromosome condensation], in Myocytes, Cardiac, Cell Nucleus (PMID 30142312)
- erucic acid inhibits the reaction [Doxorubicin results in decreased cardiac myofibril assembly], in Myocytes, Cardiac (PMID 30142312)
- [Heroin affects fatty acid metabolic process] which results in decreased abundance of erucic acid, in Liver (PMID 36502556)
